Data on one enzyme class from the literature (BRENDA)
Reaction: D-mannonate + NAD(P)+ = D-Mannuronate + NAD(P)H + H+

Natural substrates and products:
- D-mannuronate + NADPH -> D-mannonate + NADP+; Aeromonas sp., Aeromonas sp. C11-2B [Farmer 1969]

Cofactors:
- NADPH; Aeromonas sp. [Farmer 1969]

Source tissue:
- culture condition:mannuronate-grown cell (cells grown in mannuronate-containing medium); Aeromonas sp. [Farmer 1969]

Thermal stability:
- 45 °C (36% inactivation after 20 min); Aeromonas sp. [Farmer 1969]

Enzyme: EC 1.1.1.131: mannuronate reductase.
Class: Oxidoreductases > Acting on the CH-OH group of donors > With NAD+ or NADP+ as acceptor
Synonyms: D-mannonate:nicontinamide adenine dinucleotide (phosphate oxidoreductase (D-mannuronate-forming)), EC 1.1.1.180, EC 1.2.1.34, mannonate (nicotinamide adenine dinucleotide (phosphate))dehydrogenase, mannonate dehydrogenase, mannonate dehydrogenase (NAD(P)+)
Protein:
- Aeromonas sp., Aeromonas sp. C11-2B [Farmer 1969]

References:
[Farmer 1969] Farmer, J.J.; Eagon, R.G. Aldohexuronic acid catabolism by a soil Aeromonas (1969), J. Bacteriol., 97, 97-106.